A compound

Properties
* Formula: C40H56
* Exact mass: 536.4382
* Mol weight: 536.87

Reactions
* beta-Carotene <=> this compound (R03823)
* all-trans-zeta-Carotene + 2 Oxygen + 2 Reduced acceptor <=> this compound + 4 H2O + 2 Acceptor (R04799)
* all-trans-Neurosporene + Reduced acceptor + Oxygen <=> this compound + Acceptor + 2 H2O (R04800, EC 1.3.5.6, 1.3.99.26)
* this compound <=> gamma-Carotene (R05341, EC 5.5.1.19)
* this compound <=> delta-Carotene (R06963, EC 5.5.1.18)
* 7,9,7',9'-tetracis-Lycopene <=> this compound (R07512, EC 5.2.1.13)
* this compound + Reduced acceptor + Oxygen <=> 3,4-Dehydrolycopene + Acceptor + H2O (R07518, EC 1.3.99.30)
* this compound + H2O <=> 1-Hydroxy-1,2-dihydrolycopene (R07519, EC 4.2.1.131)
* this compound <=> (2S,2'S)-Oscillol (R07844)
* this compound <=> R.g.-Keto I (R07846)
* all-trans-zeta-Carotene + 2 Acceptor <=> this compound + 2 Reduced acceptor (R09659, EC 1.3.99.26)
* 15-cis-Phytoene + 4 Acceptor <=> this compound + 4 Reduced acceptor (R09716, EC 1.3.99.31)
* Dimethylallyl diphosphate + this compound + Acceptor + H2O <=> Nonaflavuxanthin + Reduced acceptor + Diphosphate (R12283, EC 2.5.1.149)
* Dimethylallyl diphosphate + this compound + H2O <=> Dihydroisopentenyldehydrorhodopin + Diphosphate (R12285, EC 2.5.1.150)

Pathways
* Carotenoid biosynthesis (map00906)
* Biosynthesis of plant secondary metabolites (map01060)
* Biosynthesis of terpenoids and steroids (map01062)
* Biosynthesis of plant hormones (map01070)
* Metabolic pathways (map01100)
* Biosynthesis of secondary metabolites (map01110)
* Biosynthesis of cofactors (map01240)

Modules
* Lycopene biosynthesis, geranylgeranyl-PP => this compound (M00097)
* Spirilloxanthin biosynthesis, bacteria, lycopene => spirilloxanthin (M01039)
* Lutein biosynthesis, plants, lycopene => lutein (M01040)
* Bacterioruberin biosynthesis, archaea, lycopene => bacterioruberin (M01041)
* Neurosporaxanthin biosynthesis, fungi, lycopene => neurosporaxanthin (M01042)
* Okenone biosynthesis, bacteria, lycopene => okenone (M01043)
* Zeaxanthin biosynthesis, lycopene => beta-carotene => zeaxanthin (M01045)

Classification
* Lipids > PR  Prenol lipids > PR01 Isoprenoids > PR0107 C40 isoprenoids (tetraterpenes)
* Phytochemical compounds > Terpenoids > Carotenoids and apocarotenoids > Carotenoids
* Secondary metabolites in pathway maps [br08011.html] > Biosynthetic pathways and modules of secondary metabolites

This compound is Lycopene.
KEGG compound C05432
Also called: all-trans-Lycopene

Cross-references
* CAS: 502-65-8
* PubChem: 7796
* ChEBI: 15948
* LIPIDMAPS: LMPR01070257
* KNApSAcK: C00000911
* PDB-CCD: LYC[PDBj]
* J-GLOBAL: J6.206E
